Caption: A schematic showing gene expression in TB, ER and FER in Ramie. Gene activation in FER for phloem development is clearly evidenced in our study. Secondary cell wall synthesis genes are up-regulated in both ER and FER but more activated in FER. The genes in the ethylene pathway and gibberellins acids biosynthesis are activated during the maturation of ramie stem
Paper: Comparative transcriptomics of stem bark reveals genes associated with bast fiber development in Boehmeria nivea L. gaud (ramie). Jiyong Xie, et al. BMC Genomics. 2020;21:40. PMC6958601, F11
Pathway figure: Schematic showing gene expression in TB, ER and FER in Ramie
